Organism: Saccharomyces cerevisiae S288C
Location: Vacuole membrane; Multi-pass membrane protein
General function: Amino acid transport and metabolism
Specific function: Required for the vacuolar uptake of large neutral amino acids including tyrosine, glutamine, asparagine, isoleucine and leucine. Requires ATP for function

Protein: Vacuolar amino acid transporter 1 (AVT1, YJR001W, UniProt P47082)